Orpanoxin (USAN/INN)
KEGG drug D05275

Properties
* Formula: C13H11ClO4
* Exact mass: 266.0346
* Mol weight: 266.67

Efficacy
* Anti-inflammatory, COX inhibitor

Targets
* PTGS1 (COX1)
* PTGS2 (COX2)

Pathways of the targets
* Arachidonic acid metabolism (hsa00590)

Classification
* Target-based classification of drugs > Enzymes > Oxidoreductases (EC1) > Prostaglandin synthase > PTGS1 (COX1)
* Target-based classification of drugs > Enzymes > Oxidoreductases (EC1) > Prostaglandin synthase > PTGS2 (COX2)

Cross-references
* CAS: 60653-25-0
* PubChem: 47206984
* LigandBox: D05275
* J-GLOBAL: J18.380F
